Organism: Homo sapiens
Source: DisGeNet, disease

Members (3):
1. L1CAM, SOD1, TTC19

Category: Gait Disorders, Neurologic